Drug: Zinc chloride Zn 65 (USAN)
KEGG drug D06369

## Properties
- Formula: ZnCl2
- Exact mass: 134.8670
- Mol weight: 136.28

## Efficacy
- Radioactive agent

## Cross-references
- CAS: 24359-56-6
- PubChem: 47208026
